Phosphatidylethanolamine biosynthesis in Mycolicibacterium smegmatis (strain ATCC 700084 / mc(2)155) (Mycobacterium smegmatis)

Class: Phospholipid metabolism

Sub-pathway: phosphatidylethanolamine from CDP-diacylglycerol
Step 2 of 2: Phosphatidylserine decarboxylase proenzyme, gene psd (MSMEG_0861), UniProt A0QQS6, EC 4.1.1.65
  a 1,2-diacyl-sn-glycero-3-phospho-L-serine + H(+) = a 1,2-diacyl-sn-glycero-3-phosphoethanolamine + CO2 [RHEA:20828]
  Cofactors: pyruvate
  Location: Cell membrane; Peripheral membrane protein
  Evidence for the pathway: by sequence model
